# WDR62
Type: protein
Organism: Homo sapiens
Identifier: O43379
Protein name: WD repeat-containing protein 62

Curated causal relations that act on it:
1. MAP3K3 (Mitogen-activated protein kinase kinase kinase 3) stabilizes WDR62 by binding.
  Evidence (PMID 30566428): Specifically, we demonstrate that MEKK3 interacts with WDR62 to stabilize WDR62 and regulates JNK activity in a synergic way. On the other hand, JNK activity also regulates the phosphorylation of WDR62 at T1053 in a feedback loop which facilities the recruitment of FBW7 degradation of WDR62
2. AURKA (Aurora kinase A) up-regulates the activity of WDR62 by phosphorylation at Ser32 (VPARRGQsSPPPAPP), Ser33 (PARRGQSsPPPAPPI).
  Evidence (PMID 25501809; in vitro): AURKA activity promotes WDR62 spindle localization We next purified recombinant full-length WDR62 (GST–WDR62-FL) for in vitro kinase assays with active AURKA and demonstrated that WDR62 was a direct phosphorylation target of AURKA In addition, our quantitative phosphoproteomic analysis of in-vitro-phosphorylated WDR62 identified S32 and S33 as significantly phosphorylated in the presence of active AURKA Alanine replacement of the five putative phosphorylation sites (S32/S33/S49/T50/S52-AAAAA) of WDR62 attenuated interphase microtubule association induced by AURKA coexpression
3. CDK5RAP2 (CDK5 regulatory subunit-associated protein 2) up-regulates the activity of WDR62 by relocalization.
  Evidence (PMID 26297806; Homo sapiens, HeLa cell): Primary microcephaly (MCPH) associated proteins CDK5RAP2, CEP152, WDR62 and CEP63 colocalize at the centrosome. We found that they interact to promote centriole duplication and form a hierarchy in which each is required to localize another to the centrosome, with CDK5RAP2 at the apex, and CEP152, WDR62 and CEP63 at sequentially lower positions. MCPH proteins interact with distinct centriolar satellite proteins; CDK5RAP2 interacts with SPAG5 and CEP72, CEP152 with CEP131, WDR62 with MOONRAKER, and CEP63 with CEP90 and CCDC14. These satellite proteins localize their cognate MCPH interactors to centrosomes and also promote centriole duplication. Consistent with a role for satellites in microcephaly, homozygous mutations in one satellite gene, CEP90, may cause MCPH. The satellite proteins, with the exception of CCDC14, and MCPH proteins promote centriole duplication by recruiting CDK2 to the centrosome.
4. MAPK8 (Mitogen-activated protein kinase 8) destabilizes WDR62 by phosphorylation at Thr1053 (PSSSLPQtPEQEKFL).
  Evidence (PMID 30566428; Homo sapiens, HEK-293 cell): WDR62 is also negatively regulated by T1053 phosphorylation, leading to the recruitment of F-box and WD repeat domain-containing protein 7 (FBW7) and proteasomal degradation.  JNK1 can induce the phosphorylation of WDR62 T1053
5. FBXO7 (F-box only protein 7) destabilizes WDR62 by ubiquitination; target modified by phosphorylation:Thr1053.
  Evidence (PMID 30566428; Homo sapiens, HEK-293 cell): WDR62 is also negatively regulated by T1053 phosphorylation, leading to the recruitment of F-box and WD repeat domain-containing protein 7 (FBW7) and proteasomal degradation.  JNK1 can induce the phosphorylation of WDR62 T1053